# xylono-1,5-lactonase
KEGG ortholog K14274
Symbol: xylC
EC: 3.1.1.110

Reactions catalysed
  D-Xylonolactone + H2O <=> D-Xylonate (R02427)

Pathways
  Pentose and glucuronate interconversions (map00040)
  Metabolic pathways (map01100)

Functional classification
  Enzymes > 3. Hydrolases > 3.1  Acting on ester bonds > 3.1.1  Carboxylic-ester hydrolases > 3.1.1.110  xylono-1,5-lactonase

Cross-references
  COG: COG3386

References
  Stephens C et al. Genetic analysis of a novel pathway for D-xylose metabolism in Caulobacter crescentus. J Bacteriol 189:2181-5 (2007) PMID:17172333
